(6Z,9Z,12Z,15Z,18Z)-tetracosapentaenoate + ATP + CoA = (6Z,9Z,12Z,15Z,18Z)-tetracosapentaenoyl-CoA + AMP + diphosphate
Rhea reaction RHEA:87679

Participants:
- (6Z,9Z,12Z,15Z,18Z)-tetracosapentaenoate: CHEBI:77228; formula C24H37O2, charge -1
- ATP [ATP(4−)]: CHEBI:30616; formula C10H12N5O13P3, charge -4; SMILES Nc1ncnc2c1ncn2[C@@H]1O[C@H](COP(=O)([O-])OP(=O)([O-])OP(=O)([O-])[O-])[C@@H](O)[C@H]1O
- CoA [coenzyme A(4−)]: CHEBI:57287; formula C21H32N7O16P3S, charge -4; SMILES CC(C)(COP(=O)([O-])OP(=O)([O-])OC[C@H]1O[C@@H](n2cnc3c(N)ncnc32)[C@H](O)[C@@H]1OP(=O)([O-])[O-])[C@@H](O)C(=O)NCCC(=O)NCCS
- (6Z,9Z,12Z,15Z,18Z)-tetracosapentaenoyl-CoA [(6Z,9Z,12Z,15Z,18Z)-tetracosapentaenoyl-CoA(4−)]: CHEBI:74084; formula C45H68N7O17P3S, charge -4; SMILES CCCCC/C=C\C/C=C\C/C=C\C/C=C\C/C=C\CCCCC(=O)SCCNC(=O)CCNC(=O)[C@H](O)C(C)(C)COP(=O)([O-])OP(=O)([O-])OC[C@H]1O[C@@H](n2cnc3c(N)ncnc32)[C@H](O)[C@@H]1OP(=O)([O-])[O-]
- AMP [adenosine 5'-monophosphate(2−)]: CHEBI:456215; formula C10H12N5O7P, charge -2; SMILES Nc1ncnc2c1ncn2[C@@H]1O[C@H](COP(=O)([O-])[O-])[C@@H](O)[C@H]1O
- diphosphate [diphosphate(3−)]: CHEBI:33019; formula HO7P2, charge -3; SMILES O=P([O-])([O-])OP(=O)([O-])O
Status: preliminary, chemically balanced.
Comment: Inferred from experimental evidence in parent RHEA:54536.
Specific form of: a very long-chain fatty acid + ATP + CoA = a very long-chain fatty acyl-CoA + AMP + diphosphate (RHEA:54536)

Enzymes curated in Swiss-Prot (8 proteins, 5 organisms):
- Bos taurus (Bovine): ACSBG1, Long-chain-fatty-acid--CoA ligase ACSBG1 (Q2KHW5; physiological direction left-to-right; by similarity)
- Homo sapiens (Human): ACSBG1, Long-chain-fatty-acid--CoA ligase ACSBG1 (Q96GR2; physiological direction left-to-right; curator inference; PMID:12975357); ACSL6, Long-chain-fatty-acid--CoA ligase 6 (Q9UKU0; physiological direction left-to-right; curator inference; PMID:34602568)
- Macaca fascicularis (Crab-eating macaque) (Cynomolgus monkey): ACSBG1, Long-chain-fatty-acid--CoA ligase ACSBG1 (Q4R4P9; physiological direction left-to-right; by similarity)
- Mus musculus (Mouse): Acsl6, Long-chain-fatty-acid--CoA ligase 6 (Q91WC3; physiological direction left-to-right; by similarity); Acsbg1, Long-chain-fatty-acid--CoA ligase ACSBG1 (Q99PU5; physiological direction left-to-right; by similarity)
- Rattus norvegicus (Rat): Acsl6, Long-chain-fatty-acid--CoA ligase 6 (P33124; physiological direction left-to-right; by similarity); Acsbg1, Long-chain-fatty-acid--CoA ligase ACSBG1 (Q924N5; physiological direction left-to-right; by similarity)
